Pathway: 4-amino-4-deoxy-beta-L-arabinose-lipid A biosynthesis
Organism: Salmonella dublin (strain CT_02021853)

Class: Lipopolysaccharide metabolism

Member: Undecaprenyl phosphate-alpha-4-amino-4-deoxy-L-arabinose arabinosyl transferase, gene arnT (SeD_A2645), UniProt B5FNU1, EC 2.4.2.43
  4-amino-4-deoxy-alpha-L-arabinopyranosyl di-trans,octa-cis-undecaprenyl phosphate + lipid IVA = lipid IIA + di-trans,octa-cis-undecaprenyl phosphate.
  Location: Cell inner membrane; Multi-pass membrane protein
  Function: Catalyzes the transfer of the L-Ara4N moiety of the glycolipid undecaprenyl phosphate-alpha-L-Ara4N to lipid A. The modified arabinose is attached to lipid A and is required for resistance to polymyxin and cationic antimicrobial peptides.
  Evidence for the pathway: by sequence model
